Exocyst complex
Organism: Schizosaccharomyces pombe 972h-
Complex Portal accession: CPX-26496

Recruited to sites of active exocytosis and membrane expansion, where it mediates the tethering of secretory vesicles to the plasma membrane in preparation for soluble N-ethylmaleimide-sensitive factor (NSF) attachment protein receptor (SNARE)-mediated membrane fusion. The exocyst is localized to the emerging bud tip, where it mediates exocytosis for the asymmetric expansion of daughter cell surfaces during polarized cell growth. During cytokinesis, the exocyst is localized to the mother–daughter cell junction to mediate abscission. The targeting of secretory vesicles to the plasma membrane involves direct interactions of the exocyst with PI(4,5)P2. In addition, a number of small GTP-binding proteins interact with components of the exocyst and regulate the assembly, localization, and function of this complex.

Properties: Assembles by side-by-side packing of rod-shaped subunits composed of helical bundles with the eight subunits binding to each other through intertwined long coiled-coils which form an antiparallel zip.

Gene Ontology: exocyst (GO:0000145); vesicle docking involved in exocytosis (GO:0006904); phosphatidylinositol-4,5-bisphosphate binding (GO:0005546)

Components:
sec10 (Exocyst complex component sec10, UniProt O13705)
exo84 (Exocyst complex component exo84, UniProt O14226)
sec8 (Exocyst complex component sec8, UniProt O74562)
sec6 (Exocyst complex component sec6, UniProt O74846)
sec15 (Exocyst complex component sec15, UniProt O75006)
sec5 (Exocyst complex component sec5, UniProt O94598)
SPAC17G8.12 (Uncharacterized protein C17G8.12, UniProt Q10324)
exo70 (Exocyst complex component exo70, UniProt Q10339)

Evidence: biological system reconstruction evidence based on inference from background scientific knowledge used in manual assertion (ECO:0005547)
References: PMID 39330374